Reaction: paromamine:5-phospho-alpha-D-ribose-1-diphosphate phosphoribosyltransferase
KEGG reaction R11280

Equation
5-Phospho-alpha-D-ribose 1-diphosphate + Paromamine <=> Diphosphate + 5''-Phosphoribosylparomamine

Compounds
* Diphosphate (C00013, H4P2O7)
* 5-Phospho-alpha-D-ribose 1-diphosphate (C00119, C5H13O14P3)
* Paromamine (C01743, C12H25N3O7)
* 5''-Phosphoribosylparomamine (C21260, C17H34N3O14P)

Substrate-product pairs
* Paromamine / 5''-Phosphoribosylparomamine (RC00049)

Pathways
* Neomycin, kanamycin and gentamicin biosynthesis (map00524)
* Biosynthesis of secondary metabolites (map01110)

Enzymes
* (EC 2.4.2.-)

Orthologs
* phosphoribosyltransferase (livL, parL, K20580)

Comment
* deduced reaction

References
* Clausnitzer D et al. The oxidoreductases LivQ and NeoQ are responsible for the different 6'-modifications in the aminoglycosides lividomycin and neomycin. J Appl Microbiol 111:642-51 (2011) PMID:21689223
